The radioprotective effects and mechanisms of Beta-cryptoxanthin
β-Cryptoxanthin Confers Radioprotection against Intestinal Injury via NRF2-Mediated Antioxidant Response and Gut Microbiota Reprogramming. Manman Zhang, et al. Int J Biol Sci. 2026;22(5). PMC12965244, F10

Schematic illustration of the radioprotective effects and mechanisms of β-cryptoxanthin. β-Cryptoxanthin ameliorates radiation-induced intestinal injury by maintaining the intestinal homeostasis through enhancing the abundance of beneficial bacteria (such as Lachnospiraceae, Akkermansiaceae, and Lactobacillaceae) and protective products such as SCFAs. On the cell level, β-cryptoxanthin can protect cells against hydrogen peroxide and radiation-induced damage by reducing ROS, promoting proliferation, alleviating apoptosis, and reducing DNA damage. β-Cryptoxanthin can promote the translocation of NRF2 into the nucleus and thus promote the transcription and protein expression of NRF2 target genes, which is regulated by the AMPK-GSK3β signaling pathway

Candidate Homo sapiens genes, from OCR of the figure and alias matching: IL22, PRKAA1, PRKAA2, PRKAB1, PRKAB2, PRKAG1, PRKAG2, PRKAG3, GSK3A, GSK3B, GABPA, NFE2L2, HMOX1, SOD1, SOD2, SOD3, CAT, CRAT
